Dok3: innate immunity interactions
Curated in InnateDB. Organism: Mus musculus.

Dok3 interacts with Btk (physical association). coimmunoprecipitation, epithelial cell, embryonic kidney cell line, PMID 24929003
Dok3 interacts with Tbk1 (physical association). coimmunoprecipitation, macrophage, bone marrow, PMID 24929003
Dok3 interacts with Traf3 (physical association). coimmunoprecipitation, macrophage, bone marrow, PMID 24929003